EC 1.17.3.4: juglone 3-hydroxylase

Reaction catalysed:
- 2 juglone + O2 = 2 3,5-dihydroxy-1,4-naphthoquinone + 2 H(+)
Other names: naphthoquinone hydroxylase
Comments:
- Even though oxygen is consumed, molecular oxygen is not incorporated into the product.
- Catalysis starts by incorporation of an oxygen atom from a water molecule into the substrate.
- The naphthalene-1,2,4,8-tetrol intermediate is then oxidized by molecular oxygen, which is reduced to water.
- Also acts on 1,4-naphthoquinone, naphthazarin and 2-chloro-1,4-naphthoquinone.
- Formerly EC 1.14.99.27.
Class: Oxidoreductases (EC 1.-.-.-) > Acting on CH or CH2 groups (EC 1.17.-.-) > With oxygen as acceptor (EC 1.17.3.-)
Rhea reactions: 2 juglone + O2 = 2 3,5-dihydroxy-1,4-naphthoquinone + 2 H(+) (RHEA:18745)
